Pathway figure: One-carbon metabolism and glutathione (GSH) synthesis and metabolism
Paper: Chronic Arsenic Exposure and Blood Glutathione and Glutathione Disulfide Concentrations in Bangladeshi Adults. Megan N. Hall, et al. Environ Health Perspect. 2013 Sep;121(9):1068-1074. PMC3764071, F1
Text mining of the figure suggests these Homo sapiens genes: INA, MTR, BHMT

Caption: One-carbon metabolism and glutathione (GSH) synthesis and metabolism. Abbreviations: B12, vitamin B12; BHMT, betaine homocysteine methyltransferase; DMA, dimethylarsinic acid; InAs, inorganic As; MMA, monomethylarsonic acid. Folic acid is reduced to tetrahydrofolate (THF) and subsequently converted to 5-methyl THF. In a reaction catalyzed by methionine synthetase (MTR), the methyl group of 5‑methyl-THF can be transferred to homocysteine, generating methionine. Methionine is activated to form S‑adenosylmethionine (SAM), the universal methyl donor. The by-product of methylation reactions, S‑adenosylhomocysteine (SAH), is hydrolyzed to homocysteine. Homocysteine is either used to regenerate methionine or is directed to the transsulfuration pathway. GSH is a product of the transsulfuration pathway. GSH can serve as a continuous source of cysteine, which is extremely unstable, via the γ‑glutamyl cycle (adapted from Lu 2009). GSH is exported from the cell, and the enzyme γ‑glutamyltransferase (GGT) transfers the γ-glutamyl moiety of GSH to an amino acid, often cystine, producing cysteinylglycine and γ-glutamyl amino acid. The γ-glutamyl amino acid can be transported back into the cell and ultimately metabolized to glutamate. Cysteinylglycine is converted to cysteine and glycine by dipeptidase (DP). Cysteine is unstable extracellularly and can oxidize to cystine; both cysteine and cystine can be imported back into the cell for GSH production.
